# Ikzf1 (IKAROS family zinc finger 1)

Organism: Mus musculus
Source: TRRUST v2
Content: regulatory links found by sentence-based text mining and checked by hand

Activated targets (2):
- Fgfr4 (fibroblast growth factor receptor 4): PMID 11981041
- Myc (Myc proto-oncogene, bHLH transcription factor): PMID 20566697

Repressed targets (7):
- Casz1 (castor zinc finger 1): PMID 25654255
- Cd4 (CD4 antigen): PMID 17980631
- Igll1 (immunoglobulin lambda-like polypeptide 1): PMID 11387214, 17363301
- Il2 (interleukin 2): PMID 22684523
- Nos2 (nitric oxide synthase 2, inducible): PMID 18818879
- Oprk1 (opioid receptor, kappa 1): PMID 11092879
- Prom1 (prominin 1): PMID 25301737

Targets, direction not stated (7):
- Notch1 (notch 1): PMID 21093322
- Rag1 (recombination activating 1): PMID 9464529
- Il7r (interleukin 7 receptor): PMID 15944284
- Il10 (interleukin 10): PMID 19828627
- Osr1 (odd-skipped related transcription factor 1): PMID 18804520
- Cd79a (CD79A antigen (immunoglobulin-associated alpha)): PMID 11000405
- Oprd1 (opioid receptor, delta 1): PMID 11823468
